PetelenzKuehn_osmoadaptation_hog1D (BioModels BIOMD0000000606)

Organism: Saccharomyces cerevisiae
Publication: PMID 23762021
Annotated as: GO:0061621, GO:0006973, GO:0071470, GO:0006970

Compartments: intra (size 0.00025) GO:0005737, GO:0044424; extra (size 0.5) GO:0005576

Species
- glycerol_i [intra]: initial 0.056912; CHEBI:17754; GO:0005622. Annotation conducted by the authors Annotation by ChEBI and GO is correct
- cin [intra]: initial 0.533869; CHEBI:25728; GO:0005622
- glucose_i [intra]: initial 1.31176; CHEBI:17234; GO:0005622. Annotation conducted by the authors Annotation by ChEBI and GO is correct
- G6P [intra]: initial 1.50354; CHEBI:17665; GO:0005622. Annotation conducted by the authors Annotation by ChEBI and GO is correct
- trehalose [intra]: initial 0.00313457; CHEBI:27082; GO:0005622. Annotation conducted by the authors Annotation by ChEBI and GO is correct However, the name is misleading, since all the other molecular species in the intracellular region are desinganed as xxxxx_i but for this one the _i is missing.
- F16DP [intra]: initial 0.27569; CHEBI:16905; GO:0005622. Annotation conducted by the authors Annotation by ChEBI and GO is correct
- F26DP [intra]: initial 1.69461e-05; PubChem 105021; GO:0005622. Annotation conducted by the authors Annotation by PubChem-compound and GO is correct
- trioseP [intra]: initial 0.10439; PubChem 4643300; PubChem 729; GO:0005622. Annotation conducted by the authors Annotation by PubChem-compound and GO is correct
- Gpd1 [intra]: initial 0.0248052; UniProt Q00055 GPD1; GO:0005622. Annotation conducted by the authors Annotation by UniProt and GO is correct
- pyruvate [intra]: initial 0.00741961; CHEBI:15361; GO:0005622. Annotation conducted by the authors Annotation by ChEBI and GO is correct
- acetate_i [intra]: initial 0.53538; CHEBI:30089; GO:0005622. Annotation conducted by the authors Annotation by ChEBI and GO is correct
- ethanol_i [intra]: initial 0.667513; CHEBI:16236; GO:0005622. Annotation conducted by the authors Annotation by ChEBI and GO is correct
- Hog1 [intra]: initial 0; UniProt P32485 HOG1. Annotation conducted by the authors Annotation by UniProt is correct
- Hog1PP [intra]: initial 0; UniProt P32485 HOG1. Annotation conducted by the authors Annotation by UniProt is correct
- Pfk2627a [intra]: initial 0.0091791; SGD S000005496; SGD S000001369. Annotation conducted by the authors Annotation by SGD is correct The S000005496 is for Pfk27 locus information The S000001369 is for Pfk26 locus information
- Pfk2627i [intra]: initial 0.0491609; SGD S000005496; SGD S000001369. Annotation conducted by the authors Annotation by SGD is correct The S000005496 is for Pfk27 locus information The S000001369 is for Pfk26 locus information
- AOG [intra]: initial 0.00215957; GO:0045941
- gpd1mRNA [intra]: initial 0.00350069; SGD S000002180. Annotation conducted by the authors Annotation by SGD is correct
- stl1mRNA [intra]: initial 0.00323754; SGD S000002944. Annotation conducted by the authors Annotation by SGD is correct
- Stl1 [intra]: initial 0.00911097; UniProt P39932 STL1. Annotation conducted by the authors Annotation by UniProt is correct
- AOGi [intra]: initial 0.0185182; GO:0045941
- Fps1r [intra]: initial 1.33711; UniProt P23900 FPS1. Annotation conducted by the authors Annotatin by UniProt is correct
- biomass [intra]: initial 7.099
- cellvol [intra]: initial 0.00025
- glycerol_e [extra]: initial 0.0027739; CHEBI:17754; GO:0005576. Annotation conducted by the authors Annotation by ChEBI and GO is correct
- glucose_e [extra]: initial 0.116231; CHEBI:17234; GO:0005576. Annotation conducted by the authors Annotation by ChEBI and GO is correct
- acetate_e [extra]: initial 0.00248504; CHEBI:30089; GO:0005576. Annotation conducted by the authors Annotation by ChEBI and GO is correct
- ethanol_e [extra]: initial 0.0372938; CHEBI:16236; GO:0005576. Annotation conducted by the authors Annotation by ChEBI and GO is correct
- trehalose_e [extra]: initial 0.000180836; CHEBI:27082; GO:0005576. Annotation conducted by the authors Annotation by ChEBI and GO is correct

Reactions
1. v1: glucose_e [extra] => glucose_i [intra]
   rate = Henri_Michaelis_Menten__irreversible__1(glucose_e, kv1_1, kv1_2)
   GO:0046323
   Annotation conducted by the authors Annotation by GO is correct
2. v10: trehalose [intra] <=> trehalose_e [extra]
   rate = function_4_v10_1(CellSurface, kv10_1, kv10_2, trehalose, trehalose_e)
   GO:0015771
   Annotation conducted by the authors Annotation by GO is correct
3. v10Batch: (nothing) => trehalose_e [extra]
   rate = extra * function_4_v10Batch_1(cellnum, initcellnum, v10speed)
   GO:0051049
   Annotation conducted by the authors Annotation by GO is correct
4. v11: acetate_i [intra] <=> acetate_e [extra]
   rate = function_4_v11_1(CellSurface, acetate_e, acetate_i, kv11_1, kv11_2)
   GO:0006846
   Annotation conducted by the authors Annotation by GO is correct
5. v11Batch: (nothing) => acetate_e [extra]
   rate = extra * function_4_v11Batch_1(cellnum, initcellnum, v11speed)
   GO:0051049
   Annotation conducted by the authors Annotation by GO is correct
6. v12: ethanol_i [intra] <=> ethanol_e [extra]
   rate = function_4_v12_1(CellSurface, ethanol_e, ethanol_i, kv12_1, kv12_2)
   GO:0005215
   Annotation conducted by the authors Annotation by GO is correct
7. v12Batch: (nothing) => ethanol_e [extra]
   rate = extra * function_4_v12Batch_1(cellnum, initcellnum, v12speed)
   GO:0051049
   Annotation conducted by the authors Annotation by GO is correct
8. v13a: glycerol_i [intra] <=> glycerol_e [extra]
   modifier: Fps1r [intra]
   rate = function_4_v13a_1(CellSurface, Fps1r, glycerol_e, glycerol_i, kDiff, kv13a_1)
   with kDiff = 1
   GO:0015793
   Annotation conducted by the authors Annotation by GO is correct
9. v13aBatch: (nothing) => glycerol_e [extra]
   rate = extra * function_4_v13aBatch_1(cellnum, initcellnum, v13aspeed)
   GO:0051049
   Annotation conducted by the authors Annotation by GO is correct
10. v13b: glycerol_e [extra] => glycerol_i [intra]
   modifier: Stl1 [intra] (raises the rate)
   rate = function_4_v13b_1(Stl1, glycerol_e, kv13b_1, kv13b_2)
   GO:0015793
   Annotation conducted by the authors Annotation by GO is correct
11. v13bBatch: glycerol_e [extra] => (nothing)
   rate = extra * function_4_v13bBatch_1(cellnum, initcellnum, v13bspeed)
   GO:0051049
   Annotation conducted by the authors Annotation by GO is correct
12. v14: G6P [intra] => biomass [intra]
   modifier: cellvol [intra]
   rate = intra * function_4_v14_1(G6P, OsmoE, cellvol, kv14_1, kv14_2, kv14_3, kv14_4, kv14_5)
   GO:0016049
   Annotation conducted by the authors Annotation by GO is correct
13. v15f: G6P [intra] => F26DP [intra]
   modifier: Pfk2627a [intra] (raises the rate)
   rate = intra * function_4_v15f_1(G6P, Pfk2627a, kv15f_1, kv15f_2)
   GO:0003873
   Annotation conducted by the authors Annotation by GO is correct
14. v15r: F26DP [intra] => G6P [intra]
   rate = intra * Henri_Michaelis_Menten__irreversible__2(F26DP, kv15r_1, kv15r_2)
   GO:0004331
   Annotation conducted by the authors Annotation by GO is correct
15. v17f: (nothing) => gpd1mRNA [intra]
   modifiers: Hog1PP [intra] (raises the rate), AOG [intra] (raises the rate)
   rate = intra * function_4_v17f_1(AOG, Hog1PP, kv17f_1, kv17f_2, kv17f_3, kv17f_4, kv17f_6, kx1, kx2)
   GO:0006350
   Annotation conducted by the authors Annotation by GO is correct
16. v17r: gpd1mRNA [intra] => (nothing)
   rate = intra * kv17r_1 * gpd1mRNA
   GO:0006402
   Annotation conducted by the authors Annotation by GO is correct
17. v18f: (nothing) => Gpd1 [intra]
   modifier: gpd1mRNA [intra] (raises the rate)
   rate = intra * function_4_v18f_1(gpd1mRNA, kv18f_1)
   GO:0006412
   Annotation conducted by the authors Annotation by GO is correct
18. v18r: Gpd1 [intra] => (nothing)
   rate = intra * kv18r_1 * Gpd1
   GO:0030163
   Annotation conducted by the authors Annotation by GO is correct
19. v1Batch: glucose_e [extra] => (nothing)
   rate = extra * function_4_v1Batch_1(cellnum, initcellnum, v1speed)
   GO:0051049
   Annotation conducted by the authors Annotation by GO is correct
20. v2: glucose_i [intra] => G6P [intra]
   rate = intra * Henri_Michaelis_Menten__irreversible__3(glucose_i, kv2_1, kv2_2)
   GO:0004340
   Annotation conducted by the authors Annotation by GO is correct
21. v20f: (nothing) => stl1mRNA [intra]
   modifier: Hog1PP [intra] (raises the rate)
   rate = intra * function_4_v20f_1(Hog1PP, kv20f_1, kv20f_2, kv20f_3, kv20f_x)
   GO:0006350
   Annotation conducted by the authors Annotation by GO is correct
22. v20r: stl1mRNA [intra] => (nothing)
   rate = intra * kv20r_1 * stl1mRNA
   GO:0006402
   Annotation conducted by the authors Annotation by GO is correct
23. v21f: (nothing) => Stl1 [intra]
   modifier: stl1mRNA [intra] (raises the rate)
   rate = intra * function_4_v21f_1(kv21f_1, stl1mRNA)
   GO:0006412
   Annotation conducted by the authors Annotation by GO is correct
24. v21r: Stl1 [intra] => (nothing)
   rate = intra * kv21r_1 * Stl1
   GO:0030163
   Annotation conducted by the authors Annotation by GO is correct
25. v22: (nothing) => Fps1r [intra]
   modifier: Hog1PP [intra]
   rate = intra * v22_t_1(Fps1r, time, Turgor, kv22_1, kv22_3, kv22_Hog1D_d, kv22_Hog1D_fT, kv22_Hog1D_t)
   GO:0051049
   Annotation conducted by the authors Annotation by GO is correct
26. v23f: AOGi [intra] => AOG [intra]
   rate = intra * function_4_v23f_1(AOGi, Vm, kv23f_1, kv23f_2, kv23f_3)
   GO:0043085
   Annotation conducted by the authors Annotation by GO is correct
27. v23r: AOG [intra] => AOGi [intra]
   rate = intra * kv23r_1 * AOG
   GO:0043086
   Annotation conducted by the authors Annotation by GO is correct
28. v3: 2 G6P [intra] <=> trehalose [intra]
   rate = intra * function_4_v3_1(G6P, kv3_1, kv3_2, kv3_3, kv3_4, trehalose)
   GO:0005992
   Annotation conducted by the authors Annotation by GO is correct
29. v4: G6P [intra] => F16DP [intra]
   modifier: F26DP [intra] (raises the rate)
   rate = intra * function_4_v4_1(F26DP, G6P, kv4_1, kv4_2, kv4_3, kv4_4, kv4_5)
   GO:0004347, GO:0003872
   Annotation conducted by the authors Annotation by GO is correct GO:0003872 production of F16DP GO:0004347 production of F26DP
30. v5: F16DP [intra] <=> 2 trioseP [intra]
   rate = intra * function_4_v5_1(F16DP, kv5_1, kv5_2, kv5_3, kv5_4, trioseP)
   GO:0004332
   Annotation conducted by the authors Annotation by GO is correct
31. v6: trioseP [intra] => glycerol_i [intra]
   modifier: Gpd1 [intra] (raises the rate)
   rate = intra * function_4_v6_1_1(Gpd1, kv6_1, kv6_2, kv6_3, trioseP)
   GO:0004367, GO:0043136
   Annotation conducted by the authors Annotation by GO is correct
32. v6b: trioseP [intra] => glycerol_i [intra]
   rate = intra * function_4_v6b_1_1(kv6b_4, kv6b_5, kv6b_x, trioseP)
   GO:0006114
   Annotation conducted by the authors Annotation by GO is correct
33. v7: trioseP [intra] => pyruvate [intra]
   rate = intra * Henri_Michaelis_Menten__irreversible__4(kv7_1, kv7_2, trioseP)
   GO:0042866
   Annotation conducted by the authors Annotation by GO is correct
34. v8: pyruvate [intra] => acetate_i [intra]
   rate = intra * Henri_Michaelis_Menten__irreversible__5(kv8_1, kv8_2, pyruvate)
   GO:0019413
   Annotation conducted by the authors Annotation by GO is correct
35. v9: pyruvate [intra] => ethanol_i [intra]
   rate = intra * Henri_Michaelis_Menten__irreversible__6(kv9_1, kv9_2, pyruvate)
   GO:0006115
   Annotation conducted by the authors Annotation by GO is correct
36. vVacetate_i: acetate_i [intra] => (nothing)
   modifier: cellvol [intra]
   rate = intra * function_4_vVacetate_i_1(acetate_i, cellvol, volchangespeed)
   GO:0008361
   Annotation conducted by the authors Annotation by GO is correct
37. vVcin: cin [intra] => (nothing)
   modifier: cellvol [intra]
   rate = intra * function_4_vVcin_1(cellvol, cin, volchangespeed)
   GO:0008361
   Annotation conducted by the authors Annotation by GO is correct
38. vVethanol_i: ethanol_i [intra] => (nothing)
   modifier: cellvol [intra]
   rate = intra * function_4_vVethanol_i_1(cellvol, ethanol_i, volchangespeed)
   GO:0008361
   Annotation conducted by the authors Annotation by GO is correct
39. vVF16DP: F16DP [intra] => (nothing)
   modifier: cellvol [intra]
   rate = intra * function_4_vVF16DP_1(F16DP, cellvol, volchangespeed)
   GO:0008361
   Annotation conducted by the authors Annotation by GO is correct
40. vVG6P: G6P [intra] => (nothing)
   modifier: cellvol [intra]
   rate = intra * function_4_vVG6P_1(G6P, cellvol, volchangespeed)
   GO:0008361
   Annotation conducted by the authors Annotation by GO is correct
41. vVgluci: glucose_i [intra] => (nothing)
   modifier: cellvol [intra]
   rate = intra * function_4_vVgluci_1(cellvol, glucose_i, volchangespeed)
   GO:0008361
   Annotation conducted by the authors Annotation by GO is correct
42. vVGpd1: Gpd1 [intra] => (nothing)
   modifier: cellvol [intra]
   rate = intra * function_4_vVGpd1_1(Gpd1, cellvol, volchangespeed)
   GO:0008361
   Annotation conducted by the authors Annotation by GO is correct
43. vVgpd1mRNA: gpd1mRNA [intra] => (nothing)
   modifier: cellvol [intra]
   rate = intra * function_4_vVgpd1mRNA_1(cellvol, gpd1mRNA, volchangespeed)
   GO:0008361
   Annotation conducted by the authors Annotation by GO is correct
44. vVHog1: Hog1 [intra] => (nothing)
   modifier: cellvol [intra]
   rate = intra * function_4_vVHog1_1(Hog1, cellvol, volchangespeed)
   GO:0008361
   Annotation conducted by the authors Annotation by GO is correct
45. vVos: (nothing) => cellvol [intra]
   modifiers: glycerol_e [extra], glycerol_i [intra], cin [intra]
   rate = intra * function_4_vVos_1(CellSurface, OsmoE, Turgor, cin, glycerol_e, glycerol_i, vV_1, vV_2, vV_R, vV_T)
   GO:0008361
   Annotation conducted by the authors Annotation by GO is correct
46. vVPfk2627a: Pfk2627a [intra] => (nothing)
   modifier: cellvol [intra]
   rate = intra * function_4_vVPfk2627a_1(Pfk2627a, cellvol, volchangespeed)
   GO:0008361
   Annotation conducted by the authors Annotation by GO is correct
47. vVPfk2627i: Pfk2627i [intra] => (nothing)
   modifier: cellvol [intra]
   rate = intra * function_4_vVPfk2627i_1(Pfk2627i, cellvol, volchangespeed)
   GO:0008361
   Annotation conducted by the authors Annotation by GO is correct
48. vVpyruvate: pyruvate [intra] => (nothing)
   modifier: cellvol [intra]
   rate = intra * function_4_vVpyruvate_1(cellvol, pyruvate, volchangespeed)
   GO:0008361
   Annotation conducted by the authors Annotation by GO is correct
49. vVStl1: Stl1 [intra] => (nothing)
   modifier: cellvol [intra]
   rate = intra * function_4_vVStl1_1(Stl1, cellvol, volchangespeed)
   GO:0008361
   Annotation conducted by the authors Annotation by GO is correct
50. vVstl1mRNA: stl1mRNA [intra] => (nothing)
   modifier: cellvol [intra]
   rate = intra * function_4_vVstl1mRNA_1(cellvol, stl1mRNA, volchangespeed)
   GO:0008361
   Annotation conducted by the authors Annotation by GO is correct
51. vVtrehalose: trehalose [intra] => (nothing)
   modifier: cellvol [intra]
   rate = intra * function_4_vVtrehalose_1(cellvol, trehalose, volchangespeed)
   GO:0008361
   Annotation conducted by the authors Annotation by GO is correct
52. vVtrioseP: trioseP [intra] => (nothing)
   modifier: cellvol [intra]
   rate = intra * function_4_vVtrioseP_1(cellvol, trioseP, volchangespeed)
   GO:0008361
   Annotation conducted by the authors Annotation by GO is correct
53. vVglyci: glycerol_i [intra] => (nothing)
   modifier: cellvol [intra]
   rate = intra * function_4_vVStl1_1_1(cellvol, glycerol_i, volchangespeed)
   GO:0008361
   Annotation conducted by the authors Annotation by GO is correct
54. vVHog1PP: Hog1PP [intra] => (nothing)
   modifier: cellvol [intra]
   rate = intra * function_4_vVtrioseP_1_1(Hog1PP, cellvol, volchangespeed)
   GO:0008361
   Annotation conducted by the authors Annotation by GO is correct

Rules and equations
- Vm = cellvol + 0.00024
- CellSurface = (36 * pi)^(1 / 3) * Vm^(2 / 3)
- v13aspeed = Fps1r * kv13a_1 * CellSurface * (glycerol_i - glycerol_e)
- v12speed = kv12_1 * CellSurface * (ethanol_i - kv12_2 * ethanol_e)
- v11speed = kv11_1 * CellSurface * (acetate_i - kv11_2 * acetate_e)
- v10speed = kv10_1 * CellSurface * (trehalose - kv10_2 * trehalose_e)
- ethanol_measured = ethanol_i * cellvol / cellvol_init
- trehalose_measured = trehalose * cellvol / cellvol_init
- F16DP_measured = F16DP * cellvol / cellvol_init
- trioseP_measured = trioseP * cellvol / cellvol_init
- stl1mRNA_measured = stl1mRNA * cellvol / cellvol_init
- kv16r_1VARIABLE = {0.444296 if time < 4800; otherwise 0.444296 * (time / 4800)^3}
- glycerol_measured = glycerol_i * cellvol / cellvol_init
- Hog1PP_measured = Hog1PP * cellvol / cellvol_init
- Gpd1_measured = Gpd1 * cellvol / cellvol_init
- gpd1mRNA_measured = gpd1mRNA * cellvol / cellvol_init
- glucose_measured = glucose_i * cellvol / cellvol_init
- pyruvate_measured = pyruvate * cellvol / cellvol_init
- acetate_measured = acetate_i * cellvol / cellvol_init
- OD = 2.94557e-09 * time^2 + 6.49182e-05 * time + 0.595608
- cellnum = (-6548240) * OD^2 + 30565100 * OD - 4727510
- v1speed = kv1_1 * glucose_e / (kv1_2 + glucose_e)
- v13bspeed = glycerol_e * kv13b_1 * Stl1 / (kv13b_2 + glycerol_e)
- relVM = Vm / 0.00048
- Turgor = {(-2.9) * (1 - (0.00025 - (Vm - 0.00025)) / (0.00025 - 0.00025 * 0.9)) if Vm > 0.00025 * 0.9 + 0.00025; otherwise 0}
- input = {0 if time < t_stress; otherwise {(time - t_stress) / 5 if time < t_stress + 5; otherwise 1}}
- OsmoE = 0.355586 + parameter_97 * input
- volchangespeed = vV_1 * CellSurface * (Turgor - vV_2 * vV_R * vV_T * (glycerol_e + OsmoE - (glycerol_i + cin)))

Functions
- function_4_v14_1(G6P, OsmoE, cellvol, kv14_1, kv14_2, kv14_3, kv14_4, kv14_5) = kv14_1 * cellvol^kv14_3 / (cellvol^kv14_3 + kv14_2) * (1 - OsmoE / (OsmoE + kv14_4)) * G6P / kv14_5 / (1 + G6P / kv14_5)
- function_4_v10Batch_1(cellnum, initcellnum, v10speed) = v10speed * cellnum / initcellnum - v10speed
- function_4_vVG6P_1(G6P, cellvol, volchangespeed) = G6P * volchangespeed / cellvol
- function_4_vVgluci_1(cellvol, glucose_i, volchangespeed) = glucose_i * volchangespeed / cellvol
- function_4_vVStl1_1(Stl1, cellvol, volchangespeed) = Stl1 * volchangespeed / cellvol
- function_4_v4_1(F26DP, G6P, kv4_1, kv4_2, kv4_3, kv4_4, kv4_5) = (kv4_2 * (1 - F26DP^kv4_5 / (F26DP + kv4_3)^kv4_5) + kv4_1 * F26DP^kv4_5 / (F26DP + kv4_3)^kv4_5) * (G6P / kv4_4)^2 / (1 + (G6P / kv4_4)^2)
- function_4_vVpyruvate_1(cellvol, pyruvate, volchangespeed) = pyruvate * volchangespeed / cellvol
- function_4_vVPfk2627a_1(Pfk2627a, cellvol, volchangespeed) = Pfk2627a * volchangespeed / cellvol
- function_4_vVstl1mRNA_1(cellvol, stl1mRNA, volchangespeed) = stl1mRNA * volchangespeed / cellvol
- function_4_v1Batch_1(cellnum, initcellnum, v1speed) = v1speed * cellnum / initcellnum - v1speed
- function_4_vVcin_1(cellvol, cin, volchangespeed) = cin * volchangespeed / cellvol
- function_4_vVos_1(CellSurface, OsmoE, Turgor, cin, glycerol_e, glycerol_i, vV_1, vV_2, vV_R, vV_T) = vV_1 * CellSurface * (Turgor - vV_2 * vV_R * vV_T * (glycerol_e + OsmoE - (glycerol_i + cin)))
- function_4_vVethanol_i_1(cellvol, ethanol_i, volchangespeed) = ethanol_i * volchangespeed / cellvol
- function_4_vVF16DP_1(F16DP, cellvol, volchangespeed) = F16DP * volchangespeed / cellvol
- function_4_vVtrioseP_1(cellvol, trioseP, volchangespeed) = trioseP * volchangespeed / cellvol
- function_4_vVPfk2627i_1(Pfk2627i, cellvol, volchangespeed) = Pfk2627i * volchangespeed / cellvol
- function_4_v13a_1(CellSurface, Fps1r, glycerol_e, glycerol_i, kDiff, kv13a_1) = kv13a_1 * CellSurface * Fps1r * (glycerol_i - kDiff * glycerol_e)
- function_4_v13b_1(Stl1, glycerol_e, kv13b_1, kv13b_2) = glycerol_e * kv13b_1 * Stl1 / (kv13b_2 + glycerol_e)
- function_4_v17f_1(AOG, Hog1PP, kv17f_1, kv17f_2, kv17f_3, kv17f_4, kv17f_6, kx1, kx2) = kv17f_1 * Hog1PP^kx1 / (Hog1PP^kx1 + kv17f_2) + kv17f_3 * AOG^kx2 / (AOG^kx2 + kv17f_4) + kv17f_6
- function_4_v18f_1(gpd1mRNA, kv18f_1) = kv18f_1 * gpd1mRNA
- function_4_v11_1(CellSurface, acetate_e, acetate_i, kv11_1, kv11_2) = kv11_1 * CellSurface * (acetate_i - kv11_2 * acetate_e)
- function_4_v20f_1(Hog1PP, kv20f_1, kv20f_2, kv20f_3, kv20f_x) = kv20f_1 * Hog1PP^kv20f_x / (Hog1PP^kv20f_x + kv20f_2) + kv20f_3
- function_4_v21f_1(kv21f_1, stl1mRNA) = kv21f_1 * stl1mRNA
- function_4_v23f_1(AOGi, Vm, kv23f_1, kv23f_2, kv23f_3) = AOGi * kv23f_1 * (kv23f_2 / Vm)^kv23f_3
- function_4_v3_1(G6P, kv3_1, kv3_2, kv3_3, kv3_4, trehalose) = (kv3_1 * G6P / kv3_2 - kv3_3 * trehalose / kv3_4) / (1 + G6P / kv3_2 + trehalose / kv3_4)
- function_4_v13aBatch_1(cellnum, initcellnum, v13aspeed) = v13aspeed * cellnum / initcellnum - v13aspeed
- function_4_v13bBatch_1(cellnum, initcellnum, v13bspeed) = v13bspeed * cellnum / initcellnum - v13bspeed
- function_4_v12_1(CellSurface, ethanol_e, ethanol_i, kv12_1, kv12_2) = kv12_1 * CellSurface * (ethanol_i - kv12_2 * ethanol_e)
- function_4_v5_1(F16DP, kv5_1, kv5_2, kv5_3, kv5_4, trioseP) = kv5_1 * F16DP / kv5_2 / (1 + F16DP / kv5_2) - kv5_3 * trioseP / kv5_4 / (1 + trioseP / kv5_4)
- v22_t_1(Fps1r, PetelenzKuehn_osmoadaptation_hog1D, Turgor, kv22_1, kv22_3, kv22_Hog1D_d, kv22_Hog1D_fT, kv22_Hog1D_t) = {kv22_1 * (-Turgor) / (kv22_3 + -Turgor) * 1.5 * 1 - kv22_1 * Fps1r if PetelenzKuehn_osmoadaptation_hog1D < kv22_Hog1D_t; otherwise (kv22_1 * kv22_Hog1D_fT / (kv22_3 + kv22_Hog1D_fT) * 1.5 * 1 - kv22_1 * Fps1r) * kv22_Hog1D_d}
- function_4_vVtrehalose_1(cellvol, trehalose, volchangespeed) = trehalose * volchangespeed / cellvol
- function_4_vVGpd1_1(Gpd1, cellvol, volchangespeed) = Gpd1 * volchangespeed / cellvol
- function_4_vVgpd1mRNA_1(cellvol, gpd1mRNA, volchangespeed) = gpd1mRNA * volchangespeed / cellvol
- function_4_v10_1(CellSurface, kv10_1, kv10_2, trehalose, trehalose_e) = kv10_1 * CellSurface * (trehalose - kv10_2 * trehalose_e)
- function_4_v12Batch_1(cellnum, initcellnum, v12speed) = v12speed * cellnum / initcellnum - v12speed
- function_4_v11Batch_1(cellnum, initcellnum, v11speed) = v11speed * cellnum / initcellnum - v11speed
- function_4_vVHog1_1(Hog1, cellvol, volchangespeed) = Hog1 * volchangespeed / cellvol
- function_4_vVacetate_i_1(acetate_i, cellvol, volchangespeed) = acetate_i * volchangespeed / cellvol
- Henri_Michaelis_Menten__irreversible__1(glucose_e, kv1_1, kv1_2) = kv1_1 * glucose_e / (kv1_2 + glucose_e)
- function_4_v6_1_1(Gpd1, kv6_1, kv6_2, kv6_3, trioseP) = trioseP^kv6_3 * kv6_1 * Gpd1 / (kv6_2 + trioseP^kv6_3)
- function_4_v6b_1_1(kv6b_4, kv6b_5, kv6b_x, trioseP) = kv6b_x * kv6b_4 * trioseP^2 / kv6b_5 / (1 + trioseP^2 / kv6b_5)
- function_4_vVStl1_1_1(cellvol, glycerol_i, volchangespeed) = glycerol_i * volchangespeed / cellvol
- function_4_vVtrioseP_1_1(Hog1PP, cellvol, volchangespeed) = Hog1PP * volchangespeed / cellvol
- function_4_v15f_1(G6P, Pfk2627a, kv15f_1, kv15f_2) = G6P * kv15f_1 * Pfk2627a / (kv15f_2 + G6P)
- Henri_Michaelis_Menten__irreversible__2(F26DP, kv15r_1, kv15r_2) = kv15r_1 * F26DP / (kv15r_2 + F26DP)
- Henri_Michaelis_Menten__irreversible__3(glucose_i, kv2_1, kv2_2) = kv2_1 * glucose_i / (kv2_2 + glucose_i)
- Henri_Michaelis_Menten__irreversible__4(kv7_1, kv7_2, trioseP) = kv7_1 * trioseP / (kv7_2 + trioseP)
- Henri_Michaelis_Menten__irreversible__5(kv8_1, kv8_2, pyruvate) = kv8_1 * pyruvate / (kv8_2 + pyruvate)
- Henri_Michaelis_Menten__irreversible__6(kv9_1, kv9_2, pyruvate) = kv9_1 * pyruvate / (kv9_2 + pyruvate)

Parameters
cellvol_init = 0.00024; kv19f_1 = 0.299127; kv19r_1 = 0.0605655; kv17f_1 = 0.000411446; kv17f_3 = 0.421394; kv17f_6 = 7.85767e-09; parameter_97 = 0.8; vV_1 = 3.56294e-05; vV_2 = 0.00116532; vV_R = 8.314; vV_T = 298.5; t_stress = 3600
kv1_1 = 5.05249e-06; kv1_2 = 0.899814; initcellnum = 6.95472e+06; kv2_1 = 0.00303855; kv2_2 = 0.40864; kv3_1 = 6.17387e-06; kv3_2 = 0.81114; kv3_3 = 0.000737808; kv3_4 = 0.166996; kv4_1 = 0.0628885; kv4_2 = 0.00230714; kv4_3 = 0.00171631
kv4_4 = 2.67143; kv4_5 = 0.583865; kv5_1 = 0.00383315; kv5_2 = 1.74463; kv5_3 = 0.00656128; kv5_4 = 1.13994; kv6_1 = 0.0118992; kv6_2 = 0.230864; kv6_3 = 1.76504; kv6b_1 = 0.859104; kv6b_2 = 0.0307535; kv6b_3 = 1.20045
kv6b_4 = 4.61918e-05; kv6b_5 = 0.292627; kv7_1 = 0.00983997; kv7_2 = 0.317879; kv8_1 = 0.0135676; kv8_2 = 1.50827; kv9_1 = 0.214937; kv9_2 = 0.923665; kv16f_1 = 0.156118; kv16f_2 = 0.000452424; kv16f_3 = 14.9448; kv16r_1 = 0.588072
kv15f_1 = 4.99507e-05; kv15f_2 = 6.95877; kv15r_1 = 1.84829e-07; kv15r_2 = 3.3187e-05; kv17f_2 = 0.547886; kv17f_4 = 6.86959e-10; kv17f_5 = 18.9989; kv17r_1 = 0.00151498; kv18f_1 = 0.00646553; kv18r_1 = 0.000132549; kv20f_1 = 9.81887e-05; kv20f_2 = 0.0167845
kv20f_3 = 4.05843e-06; kv20f_x = 1.55858; kv20r_1 = 0.000705933; kv21f_1 = 0.00121673; kv21r_1 = 0.000214247; kv23f_1 = 8.80535e-06; kv23f_2 = 0.00051235; kv23f_3 = 6.95727; kv23r_1 = 0.000209875; kv22_1 = 8.0075; kv22_2 = 0.0215179; kv22_3 = 0.0554729
kv14_1 = 0.808051; kv14_2 = 6.05922e-06; kv14_3 = 2.05157; kv14_4 = 0.420621; kv14_5 = 1.23049; kv10_1 = 1.83291e-07; kv10_2 = 4.26512; kv11_1 = 3.2863e-06; kv11_2 = 1.17279; kv12_1 = 1.00927e-05; kv12_2 = 0.148586; kv13a_1 = 6.28899e-06
kv13b_1 = 1.27001e-07; kv13b_2 = 3.69196e-07; kx1 = 1.97771; kx2 = 5.37171; kv22_4_Hog1A = 1.25187; v = 1; kv22_Hog1D_t = 5536; kv22_Hog1D_fT = 0.0256901; kv22_Hog1D_d = 0.000294357; v15f_v = 1; v15r_v = 1; v19r_v = 1
quantity = 0; kv6b_x = 28.5